Pathway figure: Overview of OMPs and LPS biogenesis pathways and extracytoplasmic stress response
Paper: The Lipopolysaccharide Export Pathway in Escherichia coli: Structure, Organization and Regulated Assembly of the Lpt Machinery. Alessandra Polissi, et al. Mar Drugs. 2014 Feb;12(2):1023-1042. PMC3944529, F2

Caption: Overview of OMPs and LPS biogenesis pathways and extracytoplasmic stress response. (a) OMPs are synthesized in the cytoplasm and translocated across the IM by the Sec translocon. After translocation, the signal sequence (indicated in red) is cleaved. In the periplasm, chaperone proteins as SurA assist OMPs folding and deliver them to the BamABCDE complex for assembly at the OM. Blue arrows show the sequence of events occurring during OMPs biogenesis. (b) LptD is an OMP and follows the chaperone/Bam folding pathway. Correct LptD folding requires its association with the lipoprotein LptE and interdomain disulfide bridges isomerization. LptD-LptE interaction at the Bam complex is favored by the chaperone/protease BepA. Red dashed arrows show the sequence of events occurring during LptDE complex assembly. (c) LptDE complex is the LPS OM translocon. LPS is synthesized in the cytoplasm by the Lpx pathway, flipped to the periplasmic face of the IM by MsbA and transported through the periplasm to the outer leaflet of the OM by the Lpt machinery. Continuous red arrows show the sequence of events occurring during LPS biogenesis. (d) Mislocalized or misfolded OMPs and defects in the LPS export pathway trigger the σE envelope stress response (black arrows). Misassembled porins bind to DegS, cleaving RseA and initiating the σE stress response. The current model suggests that defects in Lpt assembly/function result in RseB binding to LPS possibly released by the Lpt machinery (question mark). RseB bound to LPS frees RseA that can then be cleaved by OMP-activated DegS and by RseP thus activating the σE stress response.
